Reaction: PMF [side 1] + lipoxin A4 [side 1] = PMF [side 2] + lipoxin A4 [side 2]
Mass and charge balanced. Transport between compartments.

The same reaction in each source database:
- BiGG: H+ [extracellular] + Lipoxin A4(1-) [extracellular] = H+ [cytosol] + Lipoxin A4(1-) [cytosol]
- VMH: h [cytosol] + Lipoxin A4 [cytosol] => h [extracellular] + Lipoxin A4 [extracellular]

Names: Transport of Lipoxin A4, Proton Symport

Source identifiers: BiGG C06314t, VMH C06314t
MetaNetX MNXR154965
